Organism: Homo sapiens
Source: DIANA-TarBase

Experimentally supported targets (37):
- BCR (BCR activator of RhoGEF and GTPase)
- CCSER2 (coiled-coil serine rich protein 2)
- CD44 (CD44 molecule (IN blood group))
- CFAP43 (cilia and flagella associated protein 43)
- CPD (carboxypeptidase D)
- CYP1B1 (cytochrome P450 family 1 subfamily B member 1)
- EIF4G2 (eukaryotic translation initiation factor 4 gamma 2)
- FRK (fyn related Src family tyrosine kinase)
- GLO1 (glyoxalase I)
- GOLM2 (golgi membrane protein 2)
- KDM3B (lysine demethylase 3B)
- LYN (LYN proto-oncogene, Src family tyrosine kinase)
- MFHAS1 (multifunctional ROCO family signaling regulator 1)
- MORF4L2 (mortality factor 4 like 2)
- NARS1 (asparaginyl-tRNA synthetase 1)
- NBAS (NBAS subunit of NRZ tethering complex)
- NLGN4Y (neuroligin 4 Y-linked)
- PALM2AKAP2 (PALM2 and AKAP2 fusion)
- PARD6B (par-6 family cell polarity regulator beta)
- POLR2A (RNA polymerase II subunit A)
- PRKAR1A (protein kinase cAMP-dependent type I regulatory subunit alpha)
- PSEN2 (presenilin 2)
- RINT1 (RAD50 interactor 1)
- RSU1 (Ras suppressor protein 1)
- SAMD12 (sterile alpha motif domain containing 12)
- SLC7A2 (solute carrier family 7 member 2)
- SWI5 (SWI5 homologous recombination repair protein)
- TPP2 (tripeptidyl peptidase 2)
- TSHZ1 (teashirt zinc finger homeobox 1)
- TXNL1 (thioredoxin like 1)
- U2SURP (U2 snRNP associated SURP domain containing)
- VPS41 (VPS41 subunit of HOPS complex)
- WDR13 (WD repeat domain 13)
- WTAP (WT1 associated protein)
- YAP1 (Yes1 associated transcriptional regulator)
- ZBTB43 (zinc finger and BTB domain containing 43)
- ZBTB48 (zinc finger and BTB domain containing 48)

microRNA: hsa-miR-96-3p
